# gltR regulon

Organism: Pseudomonas aeruginosa PAO1
Source: Abasy Atlas

Repressed targets (4):
- oprB (PA3186), glucose/carbohydrate outer membrane porin OprB: strong evidence
- glk (PA3193), glucokinase: strong evidence
- edd (PA3194), phosphogluconate dehydratase: strong evidence
- eta (PA1148), exotoxin A: strong evidence

Regulator gene: PA3192, two-component response regulator GltR
